ModelSEED biochemistry: reactions without an EC number (Secondary Database) (part 4 of 15)

2686 reactions.

rxn09590 | mannose-(inositol-P)2-ceramide synthase (ceramide-2, 24C), yeast-specific | 0.01 1-Phosphatidyl-myo-inositol + 0.01 mannose-inositol phosphorylceramide, ceramide-2 (26C), yeast-specific <=> 0.01 1,2-Diacylglycerol, yeast-specific + 0.01 mannose-(inositol-P)2-ceramide, ceramide-2 (26C), yeast-specific | BiGG MIP2CS226_SC
rxn09591 | mannose-(inositol-P)2-ceramide synthase (ceramide-2, 26C), yeast specific | 0.01 1-Phosphatidyl-myo-inositol + 0.01 mannose-inositol phosphorylceramide, ceramide-2 (24C), yeast-specific <=> 0.01 1,2-Diacylglycerol, yeast-specific + 0.01 mannose-(inositol-P)2-ceramide, ceramide-2 (24C), yeast-specific | BiGG MIP2CS224_SC
rxn09592 | mannose-(inositol-P)2-ceramide synthase (ceramide-1, 26C), yeast-specific | 0.01 1-Phosphatidyl-myo-inositol + 0.01 mannose-inositol phosphorylceramide, ceramide-1 (26C), yeast-specific <=> 0.01 1,2-Diacylglycerol, yeast-specific + 0.01 mannose-(inositol-P)2-ceramide, ceramide-1 (26C), yeast-specific | BiGG MIP2CS126_SC
rxn09593 | mannose-(inositol-P)2-ceramide synthase (ceramide-1, 24C), yeast-specific | 0.01 1-Phosphatidyl-myo-inositol + 0.01 mannose-inositol phosphorylceramide, ceramide-1 (24C), yeast-specific <=> 0.01 1,2-Diacylglycerol, yeast-specific + 0.01 mannose-(inositol-P)2-ceramide, ceramide-1 (24C), yeast-specific | BiGG MIP2CS124_SC
rxn09594 | Inositol phosphorylceramide synthase (ceramide-3, 26C), yeast-specific | 0.01 1-Phosphatidyl-myo-inositol + Ceramide-3 Phytosphingosine:n-C26:0OH) <=> 0.01 1,2-Diacylglycerol, yeast-specific + 0.01 Inositol phosphorylceramide, ceramide-3 (26C), yeast-specific | BiGG IPCS326_SC; not balanced as written (MI:C:-43.560/H:-88.110/N:-0.990/O:-4.950)
rxn09595 | Inositol phosphorylceramide synthase (ceramide-3, 24C), yeast-specific | 0.01 1-Phosphatidyl-myo-inositol + Ceramide-3 Phytosphingosine:n-C24:0OH) <=> 0.01 1,2-Diacylglycerol, yeast-specific + 0.01 Inositol phosphorylceramide, ceramide-3 (24C), yeast-specific | BiGG IPCS324_SC; not balanced as written (MI:C:-41.580/H:-84.150/N:-0.990/O:-4.950)
rxn09596 | Inositol phosphoryceramide synthase (ceramide-2, 26C), yeast-specific | 0.01 1-Phosphatidyl-myo-inositol + Ceramide-2 Phytosphingosine:n-C26:0) <=> 0.01 1,2-Diacylglycerol, yeast-specific + 0.01 Inositol phosphorylceramide, ceramide-2 (26C), yeast-specific | BiGG IPCS226_SC; not balanced as written (MI:C:-43.560/H:-88.110/N:-0.990/O:-3.960)
rxn09597 | Inositol phosphorylceramide synthase (ceramide-2, 24C), yeast-specific | 0.01 1-Phosphatidyl-myo-inositol + Ceramide-2 Phytosphingosine:n-C24:0) <=> 0.01 1,2-Diacylglycerol, yeast-specific + 0.01 Inositol phosphorylceramide, ceramide-2 (24C), yeast-specific | BiGG IPCS224_SC; not balanced as written (MI:C:-41.580/H:-84.150/N:-0.990/O:-3.960)
rxn09598 | Inositol phosphorylceramide synthase (ceramide-1, 26C), yeast-specific | 0.01 1-Phosphatidyl-myo-inositol + Ceramide-1 Sphinganine:n-C26:0) <=> 0.01 1,2-Diacylglycerol, yeast-specific + 0.01 Inositol phosphorylceramide, ceramide-1 (26C), yeast-specific | BiGG IPCS126_SC; not balanced as written (MI:C:-43.560/H:-88.110/N:-0.990/O:-2.970)
rxn09599 | Inositol phosphorylceramide synthase (ceramide-1, 24C), yeast-specific | 0.01 1-Phosphatidyl-myo-inositol + Ceramide-1 Sphinganine:n-C24:0) <=> 0.01 1,2-Diacylglycerol, yeast-specific + 0.01 Inositol phosphorylceramide, ceramide-1 (24C), yeast-specific | BiGG IPCS124_SC; not balanced as written (MI:C:-41.580/H:-84.150/N:-0.990/O:-2.970)
rxn09600 | Ceramide-3 synthase (26C) | NADPH + O2 + H+ + Ceramide-2 Phytosphingosine:n-C26:0) <=> H2O + NADP + Ceramide-3 Phytosphingosine:n-C26:0OH) | BiGG CERS326
rxn09601 | Ceramide-3 synthase (24C) | NADPH + O2 + H+ + Ceramide-2 Phytosphingosine:n-C24:0) <=> H2O + NADP + Ceramide-3 Phytosphingosine:n-C24:0OH) | BiGG CERS324
rxn09602 | alkaline ceramidase (ceramide-2), endoplasmic reticulum | Phytosphingosine + Hexacosanoyl-CoA <=> CoA + 2 H+ + Ceramide-2 Phytosphingosine:n-C26:0) | BiGG CERASE226er, CERS226, CERS226er; also called Ceramide-2 synthase (26C); alkaline ceramidase (ceramide-2)
rxn09603 | alkaline ceramidase (ceramide-2), endoplasmic reticulum | Phytosphingosine + Lignoceroyl-CoA <=> CoA + H+ + Ceramide-2 Phytosphingosine:n-C24:0) | BiGG CERASE224er, CERS224er; also called alkaline ceramidase (ceramide-2)
rxn09604 | Ceramide-2' synthase (26C) | NADPH + O2 + H+ + Ceramide-1 Sphinganine:n-C26:0) <=> H2O + NADP + Ceramide-2' Sphinganine:n-C26:0OH) | BiGG CERS2'26
rxn09605 | Ceramide-2' synthase (24C) | NADPH + O2 + H+ + Ceramide-1 Sphinganine:n-C24:0) <=> H2O + NADP + Ceramide-2' Sphinganine:n-C24:0OH) | BiGG CERS2'24
rxn09606 | alkaline ceramidase (ceramide-1), endoplasmic reticulum | Sphinganine + Hexacosanoyl-CoA <=> CoA + 2 H+ + Ceramide-1 Sphinganine:n-C26:0) | BiGG CERASE126er, CERS126, CERS126er; also called Ceramide-1 synthase (26C); alkaline ceramidase (ceramide-1)
rxn09607 | alkaline ceramidase (ceramide-1), endoplasmic reticulum | Sphinganine + Lignoceroyl-CoA <=> CoA + H+ + Ceramide-1 Sphinganine:n-C24:0) | BiGG CERASE124er, CERS124er; also called alkaline ceramidase (ceramide-1)
rxn09608 | Ceramide-1 hydroxylase (26C) | NADPH + O2 + H+ + Ceramide-1 Sphinganine:n-C26:0) <=> H2O + NADP + Ceramide-2 Phytosphingosine:n-C26:0) | BiGG CERH126
rxn09609 | Ceramide-1 hydroxylase (24C) | NADPH + O2 + H+ + Ceramide-1 Sphinganine:n-C24:0) <=> H2O + NADP + Ceramide-2 Phytosphingosine:n-C24:0) | BiGG CERH124
rxn09614 | Mevalonate kinase | UTP + Mevalonic acid <=> UDP + H+ + 5-phosphomevalonate | dG'0 -2.7 +/- 0.6 kcal/mol (eQuilibrator); BiGG ERG12_4, MEVK4; also called mevalonate kinase (utp)
rxn09615 | Mevalonate kinase | GTP + Mevalonic acid <=> GDP + H+ + 5-phosphomevalonate | dG'0 -0.8 +/- 0.7 kcal/mol (eQuilibrator); BiGG ERG12_3, MEVK3; also called mevalonate kinase (gtp)
rxn09616 | Mevalonate kinase | CTP + Mevalonic acid <=> H+ + CDP + 5-phosphomevalonate | dG'0 -3.9 +/- 0.7 kcal/mol (eQuilibrator); BiGG ERG12_2, MEVK2; also called mevalonate kinase (ctp)
rxn09617 | cytochrome P450 lanosterol 14-alpha-demethylase (NADP) | 3 NADPH + 3 O2 + 2 H+ + Lanosterol <=> 4 H2O + 3 NADP + Formate + 4,4-dimethylcholesta-8,14,24-trienol | BiGG LNS14DM; also called cytochrome P450 lanosterol 14-alpha-demethylase
rxn09619 | cholestenol delta-isomerase, lumped reaction | O2 + S-Adenosyl-L-methionine + Zymosterol => 2 H2O + S-Adenosyl-homocysteine + H+ + 5,7,22,24(28)-Ergostatetraenol | BiGG CHLSTI
rxn09621 | C-4 sterol methyl oxidase (4-methylzymosterol) | 3 NADPH + 3 O2 + 2 H+ + 4-methylzymosterol <=> 4 H2O + 3 NADP + zymosterol intermediate 1 | BiGG C4STMO2
rxn09622 | C-4 sterol methyl oxidase (4,4-dimethylzymosterol) | 3 NADPH + 3 O2 + 2 H+ + 4,4-dimethylzymosterol <=> 4 H2O + 3 NADP + intermediate-methylzymosterol-I | BiGG C4STMO1
rxn09623 | 3-keto-steroid reductase | NADPH + H+ + zymosterol intermediate 2 <=> NADP + Zymosterol | BiGG C3STKR2, ERG27_2; also called C-3 sterol keto reductase (zymosterol)
rxn09625 | C-3 sterol dehydrogenase (zymosterol) | NAD + zymosterol intermediate 1 <=> NADH + CO2 + zymosterol intermediate 2 | BiGG C3STDH2
rxn09626 | C-3 sterol dehydrogenase (4-methylzymosterol) | NAD + intermediate-methylzymosterol-I <=> NADH + CO2 + intermediate-methylzymosterol-II | BiGG C3STDH1
rxn09629 | C-14 sterol reductase | NADPH + H+ + 4,4-dimethylcholesta-8,14,24-trienol <=> NADP + 4,4-dimethylzymosterol | BiGG C14STR, ERG24
rxn09630 | thiazole phosphate synthesis (ribose 5-phosphate), yeast-specifc | Glycine + H+ + L-Cysteine + ribose-5-phosphate + O-Acetyl-L-homoserine => 3 H2O + CO2 + NH3 + Pyruvate + Acetate + GABA + 4-Methyl-5--2-phosphoethyl-thiazole | BiGG THZPSN2_SC; not balanced as written (CI:-2)
rxn09631 | thiazole phosphate synthesis (xylulose 5-phosphate), yeast-specific | Glycine + H+ + L-Cysteine + D-Xylulose5-phosphate + O-Acetyl-L-homoserine => 3 H2O + CO2 + NH3 + Pyruvate + Acetate + GABA + 4-Methyl-5--2-phosphoethyl-thiazole | BiGG THZPSN1_SC; not balanced as written (CI:-2)
rxn09632 | thiamin diphosphatase, extracellular | 2 H2O + TPP => 2 Phosphate + 2 H+ + Thiamin | dG'0 -14.6 +/- 0.7 kcal/mol (eQuilibrator); BiGG THMDP, THMDPe; also called thiamin diphosphatase
rxn09633 | 4-amino-5-hydroxymethyl-2-methylpyrimidine synthetase | H+ + AIR => Phosphate + Glycolaldehyde + Toxopyrimidine | BiGG AHMMPS, U70; not balanced as written (CI:-2)
rxn09637 | L-aminoadipate-semialdehyde dehydrogenase | ATP + NADH + H+ + L-2-Aminoadipate <=> NAD + PPi + AMP + Allysine | BiGG AASAD2, LYS2_2; also called L-aminoadipate-semialdehyde dehydrogenase (NADH)
rxn09897 | L-amino acid ligase (L-glycine-L-glycine) | ATP + 2 Glycine <=> ADP + Phosphate + H+ + Glycylglycine
rxn09898 | L-amino acid ligase (Thr-Thr) | ATP + 2 L-Threonine <=> ADP + Phosphate + H+ + Thr-Thr
rxn09899 | L-amino acid ligase (Ala-Val) | ATP + L-Alanine + L-Valine <=> ADP + Phosphate + H+ + Ala-Val
rxn09900 | L-amino acid ligase (Ser-Val) | ATP + L-Serine + L-Valine <=> ADP + Phosphate + H+ + Ser-Val
rxn09901 | L-amino acid ligase (Gly-Leu) | ATP + Glycine + L-Leucine <=> ADP + Phosphate + H+ + Gly-Leu
rxn09902 | L-amino acid ligase (ser-leu) | ATP + L-Serine + L-Leucine <=> ADP + Phosphate + H+ + Ser-Leu
rxn09903 | L-amino acid ligase (Ala-Leu) | ATP + L-Alanine + L-Leucine <=> ADP + Phosphate + H+ + Ala-Leu
rxn09904 | L-amino acid ligase (Thr-Leu) | ATP + L-Leucine + L-Threonine <=> ADP + Phosphate + H+ + Thr-Leu
rxn09905 | L-amino acid ligase (Ala-Ile) | ATP + L-Alanine + L-Isoleucine <=> ADP + Phosphate + H+ + Ala-Ile
rxn09906 | L-amino acid ligase (Ser-Ile) | ATP + L-Serine + L-Isoleucine <=> ADP + Phosphate + H+ + Ser-Ile
rxn09907 | L-amino acid ligase (Gly-Met) | ATP + Glycine + L-Methionine <=> ADP + Phosphate + H+ + Gly-Met | dG'0 -4.2 +/- 0.6 kcal/mol (eQuilibrator)
rxn09908 | L-amino acid ligase (L-alanylglycine) | ATP + Glycine + L-Alanine <=> ADP + Phosphate + H+ + L-alanylglycine
rxn09909 | L-amino acid ligase (Ala-Met) | ATP + L-Alanine + L-Methionine <=> ADP + Phosphate + H+ + Ala-Met
rxn09910 | L-amino acid ligase (Ser-Met) | ATP + L-Serine + L-Methionine <=> ADP + Phosphate + H+ + Ser-Met
rxn09911 | L-amino acid ligase (Thr-Met) | ATP + L-Methionine + L-Threonine <=> ADP + Phosphate + H+ + Thr-Met
rxn09912 | L-amino acid ligase (met-met) | ATP + 2 L-Methionine <=> ADP + Phosphate + H+ + Met-Met
rxn09913 | L-amino acid ligase (gly-phe) | ATP + Glycine + L-Phenylalanine <=> ADP + Phosphate + H+ + Gly-Phe
rxn09914 | L-amino acid ligase (Ala-phe) | ATP + L-Alanine + L-Phenylalanine <=> ADP + Phosphate + H+ + Ala-Phe
rxn09915 | L-amino acid (ser-phe) | ATP + L-Serine + L-Phenylalanine <=> ADP + Phosphate + H+ + Ser-Phe
rxn09916 | L-amino acid ligase (Thr-Phe) | ATP + L-Phenylalanine + L-Threonine <=> ADP + Phosphate + H+ + Thr-Phe
rxn09917 | L-amino acid ligase (met-phe) | ATP + L-Methionine + L-Phenylalanine <=> ADP + Phosphate + H+ + Met-Phe
rxn09918 | L-amino acid ligase (gly-tyr) | ATP + Glycine + L-Tyrosine <=> ADP + Phosphate + H+ + Gly-Tyr
rxn09919 | L-amino acid ligase (L-serylglycine) | ATP + Glycine + L-Serine <=> ADP + Phosphate + H+ + L-Serylglycine
rxn09920 | L-amino acid (Ala-Tyr) | ATP + L-Alanine + L-Tyrosine <=> ADP + Phosphate + H+ + Ala-Tyr
rxn09921 | L-amino acid ligase (Ser-Tyr) | ATP + L-Serine + L-Tyrosine <=> ADP + Phosphate + H+ + Ser-Tyr
rxn09922 | L-amino acid ligase (Met-Tyr) | ATP + L-Methionine + L-Tyrosine <=> ADP + Phosphate + H+ + Met-Tyr
rxn09923 | L-amino acid ligase (ala-trp) | ATP + L-Alanine + L-Tryptophan <=> ADP + Phosphate + H+ + Ala-Trp
rxn09924 | L-amino acid ligase (ser-trp) | ATP + L-Serine + L-Tryptophan <=> ADP + Phosphate + H+ + Ser-Trp
rxn09925 | L-amino acid ligase (gly-gln) | ATP + Glycine + L-Glutamine <=> ADP + Phosphate + H+ + Gly-Gln
rxn09926 | L-amino acid ligase (ala-gln) | ATP + L-Alanine + L-Glutamine <=> ADP + Phosphate + H+ + Ala-Gln
rxn09927 | L-amino acid ligase (ser-gln) | ATP + L-Glutamine + L-Serine <=> ADP + Phosphate + H+ + Ser-Gln
rxn09928 | L-amino acid ligase (thr-gln) | ATP + L-Glutamine + L-Threonine <=> ADP + Phosphate + H+ + Thr-Gln
rxn09929 | L-amino acid ligase (ala-asn) | ATP + L-Alanine + L-Asparagine <=> ADP + Phosphate + H+ + Ala-Asn
rxn09930 | L-amino acid ligase (thr-gly) | ATP + Glycine + L-Threonine <=> ADP + Phosphate + H+ + Thr-Gly
rxn09931 | L-amino acid ligase (ala-his) | ATP + L-Alanine + L-Histidine <=> ADP + Phosphate + Ala-His
rxn09932 | L-amino acid ligase (ser-his) | ATP + L-Serine + L-Histidine <=> ADP + Phosphate + H+ + Ser-His
rxn09933 | L-amino acid ligase (met-his) | ATP + L-Methionine + L-Histidine <=> ADP + Phosphate + H+ + Met-His
rxn09934 | L-amino acid ligase (Ala-Ala) | ATP + 2 L-Alanine <=> ADP + Phosphate + H+ + Ala-Ala
rxn09935 | L-amino acid ligase (Ser-Ala) | ATP + L-Alanine + L-Serine <=> ADP + Phosphate + H+ + Ser-Ala
rxn09936 | L-amino acid ligase (Ala-Ser) | ATP + L-Alanine + L-Serine <=> ADP + Phosphate + H+ + Ala-Ser
rxn09937 | L-amino acid ligase (Ser-Ser) | ATP + 2 L-Serine <=> ADP + Phosphate + H+ + Ser-Ser
rxn09938 | L-amino acid ligase (Gly-Cys) | ATP + Glycine + L-Cysteine <=> ADP + Phosphate + H+ + Gly-Cys
rxn09940 | L-methionine R-oxide reductase (trdrd) | trdrd + L-methionine R-oxide <=> H2O + L-Methionine + trdox | BiGG METSR-R1
rxn09941 | L-methionine R-oxide (H2O2) | H2O2 + L-Methionine <=> H2O + L-methionine R-oxide
rxn09950 | 2-keto-4-methylthiobutyrate transamination | L-Aspartate + 4-methylthio 2-oxobutyrate <=> Oxaloacetate + L-Methionine | dG'0 -0.4 +/- 0.5 kcal/mol (eQuilibrator)
rxn09957 | aldehyde dehydrogenase (undecanal, NAD) | H2O + NAD + undecanal => NADH + 2 H+ + undecanoate | dG'0 -8.6 +/- 0.4 kcal/mol (eQuilibrator)
rxn09959 | aldehyde dehydrogenase (tridecanal, NAD) | H2O + NAD + Tridecanal => NADH + 2 H+ + Tridecanoate | dG'0 -8.6 +/- 0.4 kcal/mol (eQuilibrator)
rxn09961 | aldehyde dehydrogenase (pentadecanal, NAD) | H2O + NAD + Pentadecanal <=> NADH + 2 H+ + pentadecanoate (C15:0)
rxn09963 | aldehyde dehydrogenase (heptadecanal, NAD) | H2O + NAD + heptadecanal <=> NADH + 2 H+ + heptadecanoate (C17:0)
rxn09989 | Maltodextrin glucosidase (dextrin) | 5 H2O + Dextrin <=> 6 D-Glucose | not balanced as written (MI:C:24/H:42/O:21/R:-2)
rxn09992 | 6-phospho-beta-glucosidase | D-glucose-6-phosphate + Saligenin => H2O + Salicin-6P | dG'0 -12.3 +/- 0.5 kcal/mol (eQuilibrator); BiGG 6PHBG, S6PG
rxn09996 | teichuronic acid (n=45), unlinked, GalNAc-GlcA repeated | 45 UDPglucuronate + 45 UDP-N-acetyl-D-galactosamine <=> 45 UDP + 45 H+ + 45 UMP + teichuronic acid (GlcA+GalNac, 45 repeating unit)
rxn09997 | 4-amino-5-hydroxymethyl-2-methylpyrimidine synthetase | H2O + AIR <=> 0.5 O2 + Phosphate + H+ + Glycolaldehyde + Toxopyrimidine
rxn10001 | Heme C synthase | Heme + 2 L-Cysteine <=> C15817
rxn10002 | Heme D synthase | 3 O2 + Heme <=> 2 H+ + Heme D | not balanced as written (MI:H:4/O:-4|CI:4)
rxn10003 | phosphopantothenate-cysteine ligase | CTP + L-Cysteine + 4-phosphopantothenate => Phosphate + H+ + CDP + (R)-4'-Phosphopantothenoyl-L-cysteine | BiGG PPNCL
rxn10005 | pyridoxal-5'-phsophate synthase | L-Glutamine + H+ + ribose-5-phosphate + Glyceraldehyde3-phosphate <=> Pyridoxal phosphate + unknown 2
rxn10006 | sirohydrochlorin dehydrogenase (NAD) | NAD + 2 H+ + Sirohydrochlorin <=> NADH + Sirochlorin | not balanced as written (CI:-2)
rxn10007 | sirohydrochlorin ferrochetalase | Fe+2 + Sirochlorin <=> 3 H+ + Siroheme
rxn10008 | Lumped reaction for synthesis of pime | 3 O2 + Pimelate => 2 H2O + Pyruvate + Oxaloacetate + H+
rxn10012 | acyl-CoA dehydrogenase (decanoyl-CoA) | NADH + H+ + (2E)-Decenoyl-CoA => NAD + Decanoyl-CoA | dG'0 -15.5 +/- 0.4 kcal/mol (eQuilibrator); BiGG ACOAD4
rxn10014 | acyl-CoA dehydrogenase (tetradecanoyl-CoA) | NADH + H+ + (2E)-Tetradecenoyl-CoA => NAD + Myristoyl-CoA | dG'0 -15.5 +/- 0.4 kcal/mol (eQuilibrator); BiGG ACOAD6
rxn10026 | b-ketoacyl synthetase (Anteiso-C17:1) | 11 NADPH + 16 H+ + 6 Malonyl-CoA + 2-Methylbutyryl-CoA <=> 5 H2O + 11 NADP + 7 CoA + 6 CO2 + Fatty acid (Anteiso-C17:1) | BiGG KAS10
rxn10029 | b-ketoacyl synthetase (octadecanoate) | 16 NADPH + Acetyl-CoA + 23 H+ + 8 Malonyl-CoA => 7 H2O + 16 NADP + 9 CoA + 8 CO2 + ocdca | BiGG KAS13; also called b-ketoacyl synthetase (n-C18:0)
rxn10030 | b-ketoacyl synthetase (n-C18:1) | 15 NADPH + Acetyl-CoA + 22 H+ + 8 Malonyl-CoA <=> 7 H2O + 15 NADP + 9 CoA + 8 CO2 + octadecenoate | BiGG KAS17
rxn10034 | b-ketoacyl synthetase (Iso-C16:1) | 11 NADPH + 16 H+ + 6 Malonyl-CoA + Isobutyryl-CoA <=> 5 H2O + 11 NADP + 7 CoA + 6 CO2 + Fatty acid (Iso-C16:1) | BiGG KAS5
rxn10036 | b-ketoacyl synthetase (n-C16:1) | 13 NADPH + Acetyl-CoA + 19 H+ + 7 Malonyl-CoA <=> 6 H2O + 13 NADP + 8 CoA + 7 CO2 + hexadecenoate | BiGG KAS7
rxn10038 | b-ketoacyl synthetase (Iso-C17:1) | 11 NADPH + 16 H+ + 6 Malonyl-CoA + Isovaleryl-CoA <=> 5 H2O + 11 NADP + 7 CoA + 6 CO2 + Fatty acid (Iso-C17:1) | BiGG KAS9
rxn10048 | Heme A synthase | O2 + hemeO <=> H2O + hemeA
rxn10052 | adenylate kinase (Inorganic triphosphate) | AMP + Triphosphate <=> ADP + PPi | dG'0 0.3 +/- 2.1 kcal/mol (dGPredictor); BiGG ADK2
rxn10053 | phosphoribosylaminoimidazole carboxylase (ATP-dependent) | H2O + ATP + CO2 + AIR <=> ADP + Phosphate + 2 H+ + 5'-Phosphoribosyl-4-carboxy-5-aminoimidazole
rxn10055 | deoxyinosine kinase | ATP + Deoxyinosine <=> ADP + H+ + dIMP | dG'0 -2.7 +/- 0.6 kcal/mol (eQuilibrator)
rxn10067 | FMN-dependent monooxygenase (hexanesulfonate) | O2 + FMNH2 + hexanesulfonate => H2O + FMN + Sulfite + hexanal
rxn10074 | fatty acid oxidation (Butanoyl-CoA ) | NADH + H+ + Acetoacetyl-CoA + FADH2 => H2O + NAD + FAD + Butyryl-CoA | BiGG FAO4
rxn10075 | 2,3-diketo-5-methylthio-1-phosphopentane degradation reaction | 3 H2O + 2,3-diketo5-methylthio-1-phosphopentane => Phosphate + Formate + 6 H+ + 4-methylthio 2-oxobutyrate | BiGG DKMPPD2; not balanced as written (CI:4)
rxn10076 | Peptidoglycan subunit synthesis | Undecaprenyl-diphospho-N-acetylmuramoyl--N-acetylglucosamine-L-ala-D-glu-meso-2-6-diaminopimeloyl-D-ala-D-ala <=> H+ + Bactoprenyl diphosphate + PeptidoglycansubunitofEscherichiacoli | BiGG PPTGS; also called Peptidoglycansubunitsynthesis
rxn10078 | ECA polymerization (Ecoli) | Undecaprenyl-diphospho N-acetylglucosamine-N-acetylmannosaminuronate-N-acetamido-4,6-dideoxy-D-galactose <=> H+ + Bactoprenyl diphosphate + Enterobacterial common antigen polysaccharide (Ecoli) | BiGG ECAP_EC
rxn10079 | Phospholipase A (phosphatidylcholine) | H2O + Lecithin <=> H+ + 0.36 Palmitate + 0.02 Myristic acid + 0.07 hexadecenoate + 0.5 octadecenoate + 0.05 tetradecenoate + acyl-glycerophosphocholine | BiGG PLIPA3; not balanced as written (MI:C:15.860/H:31.480/R:-1)
rxn10080 | Phospholipase A (phosphatidylglycerol) | H2O + Phospatidylglycerol (Ecoli) <=> H+ + 0.36 Palmitate + 0.02 Myristic acid + 0.07 hexadecenoate + 0.5 octadecenoate + 0.05 tetradecenoate + acyl-glycerophosphoglycerol | BiGG PLIPA1; not balanced as written (MI:C:15.860/H:31.480/R:-1)
rxn10081 | Phosphlipase A (phosphatidylethanolamine) | H2O + Phosphatidylethanolamine (Ecoli) <=> H+ + 0.36 Palmitate + 0.02 Myristic acid + 0.07 hexadecenoate + 0.5 octadecenoate + 0.05 tetradecenoate + acyl-glycerophosphoethanolamine | BiGG PLIPA2; not balanced as written (MI:C:15.860/H:31.480/R:-1)
rxn10082 | Lysophospholipase L (acyl-glycerophosphoglycerol) | H2O + acyl-glycerophosphoglycerol <=> H+ + 0.36 Palmitate + Glycerophosphoglycerol + 0.02 Myristic acid + 0.07 hexadecenoate + 0.5 octadecenoate + 0.05 tetradecenoate | BiGG LPLIPA1; not balanced as written (MI:C:15.860/H:31.480/R:-1)
rxn10083 | Lysophospholipase L (acyl-glycerophosphoethanolamine) | H2O + acyl-glycerophosphoethanolamine <=> H+ + 0.36 Palmitate + Glycerophosphoethanolamine + 0.02 Myristic acid + 0.07 hexadecenoate + 0.5 octadecenoate + 0.05 tetradecenoate | BiGG LPLIPA2; not balanced as written (MI:C:15.860/H:31.480/R:-1)
rxn10084 | Lysophospholipase L (acyl-glycerophosphocholinel) | H2O + acyl-glycerophosphocholine <=> H+ + 0.36 Palmitate + Glycerophosphocholine + 0.02 Myristic acid + 0.07 hexadecenoate + 0.5 octadecenoate + 0.05 tetradecenoate | BiGG LPLIPA3; not balanced as written (MI:C:15.860/H:31.480/R:-1)
rxn10085 | Lysophospholipase L (acyl transfer to phosphatidylglycerol) | acyl-glycerophosphoethanolamine + Phospatidylglycerol (Ecoli) <=> Glycerophosphoethanolamine + acyl phosphatidylglycerol | BiGG LPLIPA4
rxn10086 | Lysophospholipase L (acyl transfer to phosphatidylglycerol) | acyl-glycerophosphocholine + Phospatidylglycerol (Ecoli) <=> Glycerophosphocholine + acyl phosphatidylglycerol | BiGG LPLIPA5
rxn10087 | Lysophospholipase L (acyl transfer to phosphatidylglycerol) | acyl-glycerophosphoglycerol + Phospatidylglycerol (Ecoli) <=> Glycerophosphoglycerol + acyl phosphatidylglycerol | BiGG LPLIPA6
rxn10088 | Lipopolysaccharide synthesis (Ecoli) | 2 UDP-glucose + 2 CDPethanolamine + 3 CMP-KDO + kdo2-lipid a + 3 ADP-L-glycero-D-manno-heptose <=> 3 ADP + 2 UDP + 3 CMP + 3 H+ + 2 CDP + lipopolysaccharide (Ecoli) | BiGG LPSSYN_EC
rxn10089 | biotin synthase (ala-L producing) | L-Cysteine + Dethiobiotin => L-Alanine + 2 H+ + BIOT | BiGG BTS2; also called biotinsynthase-ala-Lproducing; not balanced as written (CI:2)
rxn10090 | Cobinamide adenyltransferase | H2O + ATP + Cobinamide => Phosphate + PPi + Adenosyl cobinamide | not balanced as written (MI:-:-1|CI:1)
rxn10093 | 1,4-dihydroxy-2-naphthoate octaprenyltransferase | 1-4-Dihydroxy-2-naphthoate + Farnesylfarnesylgeraniol => CO2 + PPi + H+ + 2-Demethylmenaquinone 8 | BiGG DHNAOT; also called DMK-RXN; not balanced as written (CI:2)
rxn10094 | S-adenosylmethione:2-demethylmenaquinone methyltransferase | S-Adenosyl-L-methionine + 2-Demethylmenaquinone 8 <=> S-Adenosyl-homocysteine + H+ + Menaquinone 8 | BiGG AMMQT8_2
rxn10095 | 4-amino-2-methyl-5-phosphomethylpyrimidine synthetase | H2O + AIR => 2 Formate + 5 H+ + 4-Amino-5-phosphomethyl-2-methylpyrimidine | BiGG AMPMS; not balanced as written (CI:2)
rxn10096 | Cardiolipin Synthase (E.coli) | 2 Phospatidylglycerol (Ecoli) <=> Glycerol + Cardiolipin (Ecoli) | BiGG CLPNS_EC
rxn10097 | Fatty acid biosynthesis (n-C14:0) | 12 NADPH + 12 H+ + Acetoacetyl-ACP + 5 Malonyl-acyl-carrierprotein- <=> 6 H2O + 12 NADP + 5 CO2 + Myristoyl-ACP + 5 ACP | BiGG C140SN; also called Fattyacidbiosynthesis-n-C14-0
rxn10098 | Fatty acid biosynthesis (n-C12:0) | 10 NADPH + 10 H+ + Acetoacetyl-ACP + 4 Malonyl-acyl-carrierprotein- <=> 5 H2O + 10 NADP + 4 CO2 + Dodecanoyl-ACP + 4 ACP | BiGG C120SN
rxn10099 | Fatty acid biosynthesis (n-C16:0) | 14 NADPH + 13 H+ + Acetoacetyl-ACP + 6 Malonyl-acyl-carrierprotein- <=> 7 H2O + 14 NADP + 6 CO2 + 6 ACP + Palmitoyl-ACP | BiGG C160SN; also called Fattyacidbiosynthesis-n-C16-0; not balanced as written (CI:1)
rxn10100 | 3-hydroxy-myristoyl-ACP synthesis | NADPH + Dodecanoyl-ACP + Malonyl-acyl-carrierprotein- <=> NADP + CO2 + HMA + ACP | BiGG KAS16; not balanced as written (CI:2)
rxn10101 | Fatty acid biosynthesis (n-C18:1) | 15 NADPH + 14 H+ + Acetoacetyl-ACP + 7 Malonyl-acyl-carrierprotein- <=> 8 H2O + 15 NADP + 7 CO2 + 7 ACP + Octadecenoyl-ACP | BiGG C181SN; also called Fattyacidbiosynthesis-n-C18-1; not balanced as written (CI:2)
rxn10102 | Fatty acid biosynthesis (n-C14:1) | 11 NADPH + 10 H+ + Acetoacetyl-ACP + 5 Malonyl-acyl-carrierprotein- <=> 6 H2O + 11 NADP + 5 CO2 + 5 ACP + Tetradecenoyl-ACP | BiGG C141SN; not balanced as written (CI:2)
rxn10103 | Fatty acid biosynthesis (n-C16:1) | 13 NADPH + 12 H+ + Acetoacetyl-ACP + 6 Malonyl-acyl-carrierprotein- <=> 7 H2O + 13 NADP + 6 CO2 + 6 ACP + Hexadecenoyl-ACP | BiGG C161SN; not balanced as written (CI:2)
rxn10104 | Fatty acid oxidation (n-C16:0) | 7 NADH + PPi + AMP + 8 Acetyl-CoA + 7 H+ + 7 FADH2 => 7 H2O + ATP + 7 NAD + 8 CoA + 7 FAD + Palmitate | BiGG FAO2
rxn10105 | Fatty acid oxidation (tetradecanoate) | 6 H2O + ATP + 6 NAD + 7 CoA + 6 FAD + Myristic acid <=> 6 NADH + PPi + AMP + 7 Acetyl-CoA + 6 H+ + 6 FADH2 | BiGG FAO1
rxn10106 | Fatty acid oxidation (octadecanoate) | 8 NADH + PPi + AMP + 9 Acetyl-CoA + 8 H+ + 8 FADH2 => 8 H2O + ATP + 8 NAD + 9 CoA + 8 FAD + ocdca | BiGG FAO3
rxn10109 | Phosphatidic acid synthase (Ecoli) | Glycerol-3-phosphate + 0.04 Myristoyl-ACP + Octadecenoyl-ACP + 0.14 Hexadecenoyl-ACP + 0.72 Palmitoyl-ACP + 0.1 Tetradecenoyl-ACP <=> 1,2-diacyl-sn-glycerol 3-phosphate + 2 ACP | BiGG PASYN_EC; not balanced as written (MI:C:-31.720/H:-61/R:2|CI:-1.240)
rxn10126 | succinate dehyrdogenase | FADH2 + Ubiquinone-8 => FAD + Ubiquinol-8 | BiGG SUCD4
rxn10139 | Acetaldehyde dehydrogenase | 2 NADH + Acetyl-CoA + 2 H+ <=> 2 NAD + CoA + Ethanol | dG'0 -3.7 +/- 0.5 kcal/mol (eQuilibrator); BiGG ADHEr; also called acetaldehyde-CoA dehydrogenase
rxn10198 | Cell wall biosynthesis | 0.0145 tcam + 0.453 Peptidoglycan polymer (n subunits) + 0.016 glycerol teichoic acid (n=45), linked, unsubstituted + 0.0112 glycerol teichoic acid (n=45), linked, D-ala substituted + 0.00808 glycerol teichoic acid (n=45), linked, glucose substituted <=> Cell wall of B. subtilis + 0.48828 Peptidoglycan polymer (n-1 subunits) | not balanced as written (CPDFORMERROR)
rxn10199 | Peptidoglycan subunit synthesis | Undecaprenyl-diphospho-N-acetylmuramoyl--N-acetylglucosamine-L-ala-D-glu-meso-2-6-diaminopimeloyl-D-ala-D-ala + Peptidoglycan polymer (n-1 subunits) <=> H+ + Bactoprenyl diphosphate + Peptidoglycan polymer (n subunits) | also called N-acetylmuranoyl-N-acetyl-D-glucosaminyltransferase; pentapeptide:peptidoglycan
rxn10200 | Lipoteichoic acid biosynthesis | 0.004866 Palmitoyllipoteichoic acid (n=24), linked, unsubstituted + 0.001122 Myristoyllipoteichoic acid (n=24), linked, unsubstituted + 0.001761 Stearoyllipoteichoic acid (n=24), linked, unsubstituted + 0.003687 Isoheptadecanoyllipoteichoic acid (n=24), linked, unsubstituted + 0.008667 Anteisoheptadecanoyllipoteichoic acid (n=24), linked, unsubstituted + 0.0005365 Isotetradecanoyllipoteichoic acid (n=24), linked, unsubstituted + 0.009356 Isopentadecanoyllipoteichoic acid (n=24), linked, unsubstituted + 0.01585 Anteisopentadecanoyllipoteichoic acid (n=24), linked, unsubstituted + 0.002264 Isohexadecanoyllipoteichoic acid (n=24), linked, unsubstituted + 0.002269 Palmitoyllipoteichoic acid (n=24), linked, glucose substituted + 0.0005201 Myristoyllipoteichoic acid (n=24), linked, glucose substituted + 0.0008257 Stearoyllipoteichoic acid (n=24), linked, glucose substituted + 0.001724 Isoheptadecanoyllipoteichoic acid (n=24), linked, glucose substituted + 0.004053 Anteisoheptadecanoyllipoteichoic acid (n=24), linked, glucose substituted + 0.0002488 Isotetradecanoyllipoteichoic acid (n=24), linked, glucose substituted + 0.00435 Isopentadecanoyllipoteichoic acid (n=24), linked, glucose substituted + 0.00737 Anteisopentadecanoyllipoteichoic acid (n=24), linked, glucose substituted + 0.001056 Isohexadecanoyllipoteichoic acid (n=24), linked, glucose substituted + 0.002032 Palmitoyllipoteichoic acid (n=24), linked, N-acetyl-D-glucosamine + 0.0004655 Myristoyllipoteichoic acid (n=24), linked, N-acetyl-D-glucosamine + 0.0007401 Stearoyllipoteichoic acid (n=24), linked, N-acetyl-D-glucosamine + 0.001545 Isoheptadecanoyllipoteichoic acid (n=24), linked, N-acetyl-D-glucosamine + 0.003631 Anteisoheptadecanoyllipoteichoic acid (n=24), linked, N-acetyl-D-glucosamine + 0.0002227 Isotetradecanoyllipoteichoic acid (n=24), linked, N-acetyl-D-glucosamine + 0.003895 Isopentadecanoyllipoteichoic acid (n=24), linked, N-acetyl-D-glucosamine + 0.006599 Anteisopentadecanoyllipoteichoic acid (n=24), linked, N-acetyl-D-glucosamine + 0.0009457 Isohexadecanoyllipoteichoic acid (n=24), linked, N-acetyl-D-glucosamine + 0.006441 Palmitoyllipoteichoic acid (n=24), linked, D-alanine substituted + 0.00148 Myristoyllipoteichoic acid (n=24), linked, D-alanine substituted + 0.002339 Stearoyllipoteichoic acid (n=24), linked, D-alanine substituted + 0.004889 Isoheptadecanoyllipoteichoic acid (n=24), linked, D-alanine substituted + 0.01149 Anteisoheptadecanoyllipoteichoic acid (n=24), linked, D-alanine substituted + 0.0007078 Isotetradecanoyllipoteichoic acid (n=24), linked, D-alanine substituted + 0.01236 Isopentadecanoyllipoteichoic acid (n=24), linked, D-alanine substituted + 0.02094 Anteisopentadecanoyllipoteichoic acid (n=24), linked, D-alanine substituted + 0.002997 Isohexadecanoyllipoteichoic acid (n=24), linked, D-alanine substituted <=> Lipoteichoic acid content | not balanced as written (CPDFORMERROR)
rxn10201 | Lipid composition reaction (B. subtilis) | 0.01816 phosphatidylethanolamine ditetradecanoyl + 0.07327 phosphatidylethanolamine dihexadecanoyl + 0.02483 phosphatidylethanolamine dioctadecanoyl + 0.005699 Phosphatidylglycerol ditetradecanoyl + 0.02308 Phosphatidylglycerol dihexadecanoyl + 0.007846 Phosphatidylglycerol dioctadecanoyl + 0.05369 Diisoheptadecanoylphosphatidylethanolamine + 0.1262 Dianteisoheptadecanoylphosphatidylethanolamine + 0.008684 Diisotetradecanoylphosphatidylethanolamine + 0.1459 Diisopentadecanoylphosphatidylethanolamine + 0.2473 Dianteisopentadecanoylphosphatidylethanolamine + 0.0341 Diisohexadecanoylphosphatidylethanolamine + 0.008709 Triglucosyl-1,2 dipalmitoylglycerol + 0.002095 Triglucosyl-1,2 dimyristoylglycerol + 0.003029 Triglucosyl-1,2 distearoylglycerol + 0.006468 Triglucosyl-1,2 diisoheptadecanoylglycerol + 0.0152 Triglucosyl-1,2 dianteisoheptadecanoylglycerol + 0.001002 Triglucosyl-1,2 diisotetradecanoylglycerol + 0.0171 Triglucosyl-1,2 diisopentadecanoylglycerol + 0.02897 Triglucosyl-1,2 dianteisopentadecanoylglycerol + 0.004053 Triglucosyl-1,2 diisohexadecanoylglycerol + 0.01694 Diisoheptadecanoylphosphatidylglycerol + 0.03982 Dianteisoheptadecanoylphosphatidylglycerol + 0.002726 Diisotetradecanoylphosphatidylglycerol + 0.04589 Diisopentadecanoylphosphatidylglycerol + 0.07776 Dianteisopentadecanoylphosphatidylglycerol + 0.01074 Diisohexadecanoylphosphatidylglycerol + 0.01447 Diglucosyl-1,2 dipalmitoylglycerol + 0.003517 Diglucosyl-1,2 dimyristoylglycerol + 0.004989 Diglucosyl-1,2 distearoylglycerol + 0.0107 Diglucosyl-1,2 diisoheptadecanoylglycerol + 0.02515 Diglucosyl-1,2 dianteisoheptadecanoylglycerol + 0.001682 Diglucosyl-1,2 diisotetradecanoylglycerol + 0.02855 Diglucosyl-1,2 diisopentadecanoylglycerol + 0.04838 Diglucosyl-1,2 dianteisopentadecanoylglycerol + 0.006735 Diglucosyl-1,2 diisohexadecanoylglycerol + 0.01119 Monoglucosyl-1,2 dipalmitoylglycerol + 0.00276 Monoglucosyl-1,2 dimyristoylglycerol + 0.003807 Monoglucosyl-1,2 distearoylglycerol + 0.008216 Monoglucosyl-1,2 diisoheptadecanoylglycerol + 0.01931 Monoglucosyl-1,2 dianteisoheptadecanoylglycerol + 0.00132 Monoglucosyl-1,2 diisotetradecanoylglycerol + 0.02224 Monoglucosyl-1,2 diisopentadecanoylglycerol + 0.03768 Monoglucosyl-1,2 dianteisopentadecanoylglycerol + 0.005208 Monoglucosyl-1,2 diisohexadecanoylglycerol + 0.002845 Palmitoyllysylphophatidylglycerol + 0.0006934 Myristoyllysylphophatidylglycerol + 0.0009777 Stearoyllysylphophatidylglycerol + 0.0021 Isoheptadecanoyllysylphophatidylglycerol + 0.004935 Anteisoheptadecanoyllysylphophatidylglycerol + 0.0003316 Isotetradecanoyllysylphophatidylglycerol + 0.005621 Isopentadecanoyllysylphophatidylglycerol + 0.009523 Anteisopentadecanoyllysylphophatidylglycerol + 0.001324 Isohexadecanoyllysylphophatidylglycerol + 0.0005977 Palmitoylcardiolipin (B. subtilis) + 0.0001484 Myristoylcardiolipin (B. subtilis) + 0.0002022 Stearoylcardiolipin (B. subtilis) + 0.0004375 Isoheptadecanoylcardiolipin (B. subtilis) + 0.001028 Anteisoheptadecanoylcardiolipin (B. subtilis) + 0.001192 Isopentadecanoylcardiolipin (B. subtilis) + 0.002019 Anteisopentadecanoylcardiolipin (B. subtilis) + 0.0002781 Isohexadecanoylcardiolipin (B. subtilis) <=> Lipid composition of B. subtilis | not balanced as written (CPDFORMERROR)
rxn10244 | palmitoyl-UDP-glucosyltransferase (triglucosyl) | UDP-glucose + Diglucosyl-1,2 dipalmitoylglycerol <=> UDP + H+ + Triglucosyl-1,2 dipalmitoylglycerol
rxn10245 | myristoyl-UDP-glucosyltransferase (triglucosyl) | UDP-glucose + Diglucosyl-1,2 dimyristoylglycerol <=> UDP + H+ + Triglucosyl-1,2 dimyristoylglycerol
rxn10246 | stearoyl-UDP-glucosyltransferase (triglucosyl) | UDP-glucose + Diglucosyl-1,2 distearoylglycerol <=> UDP + H+ + Triglucosyl-1,2 distearoylglycerol
rxn10247 | isoheptadecanoyl-UDP-glucosyltransferase (triglucosyl) | UDP-glucose + Diglucosyl-1,2 diisoheptadecanoylglycerol <=> UDP + H+ + Triglucosyl-1,2 diisoheptadecanoylglycerol
rxn10248 | anteisoheptadecanoyl-UDP-glucosyltransferase (triglucosyl) | UDP-glucose + Diglucosyl-1,2 dianteisoheptadecanoylglycerol <=> UDP + H+ + Triglucosyl-1,2 dianteisoheptadecanoylglycerol